Target: CHLSN
Organism: Homo sapiens
Identifier: Q9BRJ6
Protein name: Protein cholesin

Regulation collected from pathway and interaction resources:
1. Binding partners, no direction known: THAP1 [HuRI, IntAct; PMID 25416956, 32296183]

Intercellular roles and location: intracellular, ligand, secreted